UBP1 (SGD:S000002280)
Organism: Saccharomyces cerevisiae S288C
Type: Gene Ontology causal activity model

Annotated activities:
- UBP1 has cysteine-type deubiquitinase activity [direct assay: PMID 1429680]
- UBP1 acts in protein deubiquitination [direct assay: PMID 1429680]
- UBP1 has zinc ion binding [automatically integrated combinatorial: PMID 30358795]
Other statements:
- UBP1 (located in cytoplasm) [direct assay: PMID 15635103]
- UBP1 (located in endoplasmic reticulum) [direct assay: PMID 15635103]